Organism: Homo sapiens

Steps:

(1) Defective BARD1 does not bind BRCA1
Failed reaction: it does not take place, and no products form. Normal inputs: BRCA1 + BARD1 mutants (BRCA1 binding)
Compartment: nucleoplasm
The N-terminal RING domain and C-terminal BRCT repeats of BARD1 contribute to its binding to BRCA1 (Simons et al. 2006). While not frequently reported in cancer, missense mutations in these two regions of BARD1 affect BARD1 function in homology directed repair (HDR) by impairing its interaction with BRCA1 and may potentially contribute to hereditary breast and ovarian cancer (Lee et al. 2015).
The following BARD1 missense mutants have been reported in hereditary breast and ovarian cancer and shown to be impaired in their interaction with BRCA1 and in HDR:
BARD1 C53W (Lee et al. 2015; the C53W substitution produces an insoluble BARD1 protein)
BARD1 C71Y (Morris et al. 2002; Lee et al. 2015; the C71Y substitution produces an insoluble BARD1 protein)
BARD1 G623E (Lee et al. 2015).
The following BARD1 mutants impaired in their ability to bind to BRCA1 have been clinically reported but not in cancer samples and are annotated as candidates:
BARD1 W34R (Lee et al. 2015 - studied as a synthetic mutant, but is in ClinGen Allele Registry, Pawliczek et al. 2018)
BARD1 L44R (Morris et al. 2002, Lee et al. 2015 - studied as a synthetic mutant, but is in ClinGen Allele Registry, Pawliczek et al. 2018)
BARD1 C50G (Xia et al. 2003)
BARD1 C83G (Xia et al. 2003)
The following BARD1 mutants reported in cancer and predicted to be pathogenic have not been tested for their ability to bind to BRCA1 but share sequence similarity with functionally characterized BARD1 mutants:
BARD1 H68Y (similar to functionally characterized synthetic mutant BARD1 H68A, described in Xia et al. 2003)
BARD1 G632W (similar to functionally characterized cancer mutant BARD1 G623E, described in Lee et al. 2015).
Where:
  BARD1 mutants (BRCA1 binding) = any of BARD1 C53W, BARD1 C71Y, BARD1 G623E, BARD1 W34R, BARD1 L44R, BARD1 C50G, BARD1 H68Y, BARD1 C83G, BARD1 G623W
Evidence (PubMed): 16489000, 30311374, 12431996, 26350354

Genes (2): BARD1, BRCA1

Name of the pathway: Defective DNA double strand break response due to BARD1 loss of function
Reactome R-HSA-9699150

Part of: Diseases of DNA Double-Strand Break Repair

Although germline mutations of BARD1 are implicated in some cases of hereditary breast and ovarian cancer (HBOC), they occur less frequently that those of the BRCA1 or BRCA2 genes (De Brakeleer et al. 2010, Alenezi et al. 2020). From animal studies, it is known that the loss of BARD1 function results in a phenotype very similar to that caused by loss of BRCA1 function, characterized by embryonic lethality (McCarthy et al. 2003), genomic instability (McCarthy et al. 2003) and defects in homology-directed repair (Lee et al. 2015). A small number of clinically-relevant BARD1 missense mutants that have been functionally characterized and shown to be impaired in BRCA1 binding (Xia et al. 2003, Lee et al. 2015) are annotated in this pathway.
Evidence (PubMed): 32726901, 20077502, 12832489, 26350354, 12431996